Atad5: innate immunity interactions
Curated in InnateDB. Organism: Mus musculus.

- Stat4 interacts with Atad5 (transcriptional regulation; Atad5 dna). chromatin immunoprecipitation array, T cell, PMID 19710469